Possible Homo sapiens genes, matched automatically to the figure's text: AKT1, AKT2, AKT3, MIR22, MTOR, LGALS1, RPS6KB1, RPS6KB2, SETD2

Caption: A schematic showing a proposed mechanism of Gal-1 involvement in the HIF/mTOR signaling axis in renal cell carcinoma. (1) Increased HIF-1α because of the hypoxic tumor microenvironment (2) translocates to the nucleus and transcriptionally activates the LGALS1 gene. Gal-1 protein then, by a mechanism that has yet to be elucidated, (3) activates Akt by phosphorylating S473, which in turn phosphorylates mTOR at S2448 and p70S6 kinase to result in increased protein synthesis. This pathway can be blocked by the addition of (4) siRNA that is directed towards Gal-1. We also showed that the pathway can be affected by miRNA as (5) miR-22 can target both Gal-1 and HIF-1α.
Paper: Galectin-1 has potential prognostic significance and is implicated in clear cell renal cell carcinoma progression through the HIF/mTOR signaling axis. N M A White, et al. Br J Cancer. 2014 Mar 4;110(5):1250-1259. PMC3950857, F6
Pathway figure: A schematic showing a proposed mechanism of Gal-1 involvement in the HIF/mTOR signaling axis in renal cell carcinoma
